Ado-Trastuzumab Emtansine
Macaca fascicularis, Comparative Toxicogenomics Database, MeSH D000080044

Effects on cell and tissue processes:
- Ado-Trastuzumab Emtansine results in increased negative regulation of mitotic cell cycle, in Liver, Kupffer Cells (PMID 24035823)
- Ado-Trastuzumab Emtansine results in increased negative regulation of mitotic cell cycle, in Spleen, Cells (PMID 24035823)
- Ado-Trastuzumab Emtansine results in increased negative regulation of mitotic cell cycle, in Kidney, Epithelium, Cells (PMID 24035823)
- Ado-Trastuzumab Emtansine results in increased negative regulation of mitotic cell cycle, in Tongue, Epithelium, Cells (PMID 24035823)
- Ado-Trastuzumab Emtansine results in increased negative regulation of mitotic cell cycle, in Mandible, Salivary Glands, Acinar Cells (PMID 24035823)
- Ado-Trastuzumab Emtansine results in increased negative regulation of mitotic cell cycle, in Skin, Epithelium, Cells (PMID 24035823)
